MNXR158686: Enoyl Coenzyme A Hydratase

Reaction: 8 NADH + 9 acetyl-CoA + 7 FADH2 + 22 H(+) = 7 FAD + (9E)-octadecenoyl-CoA + 8 CoA + 8 NAD(+) + 8 H2O
Mass and charge balanced.
Compounds:
- NADH (MNXM10; chebi:57945), C21H27N7O14P2, charge -2, SMILES NC(=O)C1=CN([C@@H]2O[C@H](COP(=O)([O-])OP(=O)([O-])OC[C@H]3O[C@@H](N4C=NC5=C4N=CN=C5N)[C@H](O)[C@@H]3O)[C@@H](O)[C@H]2O)C=CC1
- acetyl-CoA (MNXM1104266; chebi:57288), C23H34N7O17P3S, charge -4, SMILES CC(=O)SCCNC(=O)CCNC(=O)[C@H](O)C(C)(C)COP(=O)([O-])OP(=O)([O-])OC[C@H]1O[C@@H](N2C=NC3=C2N=CN=C3N)[C@H](O)[C@@H]1OP(=O)([O-])[O-]
- FADH2 (MNXM1105762; chebi:58307), C27H33N9O15P2, charge -2, SMILES CC1=CC2=C(C=C1C)N(C[C@H](O)[C@H](O)[C@H](O)COP(=O)([O-])OP(=O)([O-])OC[C@H]1O[C@@H](N3C=NC4=C3N=CN=C4N)[C@H](O)[C@@H]1O)C1=C(N2)C(=O)NC(=O)N1
- H(+) (MNXM1; mnx:PROTON), H, charge 1, SMILES [H+]
- FAD (MNXM1364149; chebi:57692), C27H33N9O15P2, charge 0, SMILES CC1=CC2=C(C=C1C)N(C[C@H](O)[C@H](O)[C@H](O)COP(=O)(O)OP(=O)(O)OC[C@H]1O[C@@H](N3C=NC4=C3N=CN=C4N)[C@H](O)[C@@H]1O)C1=NC(=O)NC(=O)C1=N2
- (9E)-octadecenoyl-CoA (MNXM1364156; chebi:77537), C39H64N7O17P3S, charge -4, SMILES CCCCCCCC/C=C/CCCCCCCC(=O)SCCNC(=O)CCNC(=O)[C@H](O)C(C)(C)COP(=O)([O-])OP(=O)([O-])OC[C@H]1O[C@@H](N2C=NC3=C2N=CN=C3N)[C@H](O)[C@@H]1OP(=O)([O-])[O-]
- CoA (MNXM727276; chebi:57287), C21H32N7O16P3S, charge -4, SMILES CC(C)(COP(=O)([O-])OP(=O)([O-])OC[C@H]1O[C@@H](N2C=NC3=C2N=CN=C3N)[C@H](O)[C@@H]1OP(=O)([O-])[O-])[C@@H](O)C(=O)NCCC(=O)NCCS
- NAD(+) (MNXM8; chebi:57540), C21H26N7O14P2, charge -1, SMILES NC(=O)C1=CC=C[N+]([C@@H]2O[C@H](COP(=O)([O-])OP(=O)([O-])OC[C@H]3O[C@@H](N4C=NC5=C4N=CN=C5N)[C@H](O)[C@@H]3O)[C@@H](O)[C@H]2O)=C1
- H2O (WATER; mnx:WATER), H2O, charge 0, SMILES [H]O[H]

The same reaction in each source database:
- BiGG HMR_3407 (Enoyl Coenzyme A Hydratase): 9 Acetyl-CoA + 7 Flavin adenine dinucleotide reduced + 8 H+ + 8 Nicotinamide adenine dinucleotide - reduced = 8 Coenzyme A + 7 Flavin adenine dinucleotide oxidized + 8 H2O H2O + 8 Nicotinamide adenine dinucleotide + 9E-Octadecenoic Acid
- VMH HMR_3407: 8 Water + 8 Nicotinamide adenine dinucleotide + 8 Coenzyme A + 7 Flavin adenine dinucleotide oxidized + Elaidic acid => 8 h + 8 Nicotinamide adenine dinucleotide - reduced + 9 Acetyl-CoA + 7 Flavin adenine dinucleotide reduced
